Pathway figure: Prominent Role of miR-942 in Carcinogenesis of Tumors
Paper: The Prominent Role of miR-942 in Carcinogenesis of Tumors. Negar Yadegar, et al. Adv Biomed Res. 2022;11:63. PMC9483553, F2
Automatic matches of the figure's words to Homo sapiens gene names (unchecked): GFI1, SFRP4, GSK3B, TLE1, APC, BATF2, DLG2, BAMBI, MBL2, RRM2B, FOXA2, CUL4B, ANK1, GAS1, GDNF, SOCS3, PAX6, ZNF471, ALX4, SALL1, DCAF11
Automatic matches of the figure's words to Mus musculus gene names (unchecked): Gfi1, Sfrp4, Gsk3b, Tle1, Apc, Batf2, Dlg2, Bambi, Mbl2, Rrm2b, Foxa2, Cul4b, Ank1, Gas1, Gdnf, Socs3, Pax6, Alx4, Sall1, Dcaf11

Caption: The overview of miR-942 contribution in different cellular pathways, which mediated mechanisms involved in cancer progression. Totally, miR-942 working as oncogene to regulate genes such as Apoptosis, which by own have interactions with cell cycle control. In the other side, miR-942 have a hand in controlling the pathways of transforming growth factor-beta signaling pathways, Wnt pathway, JAK/STAT pathway, PI3K/AKT pathway, hippo signaling pathway, lectin pathway, interferon gamma signaling, signaling by GPCR, developmental genes, nuclear factor kappa B pathway, Mesodermal commitment pathway, and T-cell receptor signaling, which targeted by miR-942 and also involved in carcinogenesis, and other pathways which all of them function in cell proliferation and oncogenesis. peroxisome proliferator-activated receptor gamma IκBα
